Category: Solute carrier family 10
Organism: Homo sapiens
Source: HGNC, mainclass

Members (7):
1. SLC10A1, SLC10A2, SLC10A3, SLC10A4, SLC10A5, SLC10A6, SLC10A7